β myrcene degradation

Source: MetaCyc pathway diagram

Identifier: PWY-7136

Processes:
1. β-myrcene + H2O <=> (3S)-linalool
   catalysed by: Ldi
2. (3S)-linalool <=> geraniol
   catalysed by: Ldi
3. geraniol + NAD+ <=> geranial + H+ + NADH
   catalysed by: geraniol dehydrogenase (NAD+) (inhibited by EDTA); citrol dehydrogenase; geoA
4. H2O + geranial + NAD+ <=> 2 H+ + NADH + geranate
   catalysed by: GeoB; citral dehydrogenase
